EC 3.2.1.21: beta-glucosidase (BRENDA) (part 23 of 32)
Reaction: Hydrolysis of terminal, non-reducing beta-D-glucosyl residues with release of beta-D-glucose

Protein in unidentified microorganism: A0A2I2LGB3 (microbial metagenome of Lake Poraque, Amazon, Brazil) [Toyama 2018]; metagenomic library of mangrove soil [Mai 2016]
Substrates and products in unidentified microorganism: 4-nitrophenyl beta-D-galactopyranoside + H2O -> 4-nitrophenol + beta-D-galactose [Toyama 2018]; 4-nitrophenyl beta-D-glucopyranoside + H2O -> 4-nitrophenol + beta-D-glucose [Toyama 2018, Mai 2016]; cellobiose + H2O -> 2 D-glucose [Toyama 2018]; esculin + H2O -> beta-D-glucose + esculetin [Mai 2016]; enzyme exhibits weak activities toward 4-nitrophenyl beta-D-galactopyranoside and 4-nitrophenyl beta-D-xylopyranoside, but no detectable activity toward 4-nitrophenyl beta-D-cellobioside [Mai 2016]; polydatin + H2O -> D-glucose + 3,4',5-trihydroxystilbene [Mai 2016]
Metals and ions in unidentified microorganism: Ba2+ (1 mM, 44% residual activity) [Mai 2016]; Ca2+ (1 mM, 58% residual activity) [Mai 2016]; Cu2+ (1 mM, 8% residual activity) [Mai 2016]; EDTA (1 mM, 56% residual activity) [Mai 2016]; SDS (1 mM, 76% residual activity) [Mai 2016]; Zn2+ (1 mM, 12% residual activity) [Mai 2016]
kcat in unidentified microorganism: 989 s-1 for polydatin (pH 7.0, 40°C) [Mai 2016]
kcat/KM in unidentified microorganism: 1476 mM-1 s-1 for polydatin (pH 7.0, 40°C) [Mai 2016]
Specific activity in unidentified microorganism: 127 µmol/min/mg (substrate esculin, pH 7.0, 40°C) [Mai 2016]; 248 µmol/min/mg (substrate 4-nitrophenyl beta-D-glucopyranoside, pH 7.0, 40°C) [Mai 2016]; 422 µmol/min/mg (substrate polydatin, pH 7.0, 40°C) [Mai 2016]
Subunits in unidentified microorganism: dimer (2 * 52900, calculated) [Toyama 2018]; x * 71000, SDS-PAGE, recombinant protein [Mai 2016]
Molecular weight in unidentified microorganism: dimer structure, SAXS scattering and energetic analysis [Toyama 2018]
pH optimum in unidentified microorganism: 6 [Toyama 2018]; 7 [Mai 2016]
pH range in unidentified microorganism: 5.5-6.5 [Toyama 2018]
Temperature optimum in unidentified microorganism: 40 °C [Toyama 2018, Mai 2016]
Temperature range in unidentified microorganism: 35 °C (96% of maximum activity) [Toyama 2018]; 25-35 °C (more than 50% of maximum activity) [Mai 2016]
Thermal stability in unidentified microorganism: 40 °C (30 min, 60% residual activity) [Toyama 2018]; 46.7 °C (melting temperature) [Toyama 2018]
Crystal structure in unidentified microorganism: to 2.75 A resolution. The predicted aglycone region is surrounded by hydrophobic residues Val220, Pro294, and Ala237. The residues His174 and Trp342 delimit the access to the -1 subsite and are critical to define the active site architecture [Toyama 2018]; molecular modeling of structure. Residues Asp333 and Glu530 may act as the catalytic nucleophile and acid/base, respectively. Residues Val87, Leu187, Thr368, and Trp474 may participate in substrate recognition and binding [Mai 2016]
Cloning in unidentified microorganism: expression in Escherichia coli [Toyama 2018, Mai 2016]

Protein in Fusobacterium sp.: K-60, human intestinal bacterium [Park 2001]
Substrates and products in Fusobacterium sp.: amygdalin + 2 H2O -> mandelonitrile + 2 beta-D-glucose (22% of activity with p-nitrophenyl-beta-D-glucopyranoside) [Park 2001]; cellobiose + H2O -> 2 beta-D-glucose (3.6% of activity with p-nitrophenyl-beta-D-glucopyranoside) [Park 2001]; esculin + H2O -> esculetin + beta-D-glucose (100% of activity with p-nitrophenyl-beta-D-glucopyranoside) [Park 2001]; gentiobiose + H2O -> 2 beta-D-glucose (2.5% of activity with p-nitrophenyl-beta-D-glucopyranoside) [Park 2001]; ginsenoside Rb1 + H2O -> ? + beta-D-glucose (63% of activity with p-nitrophenyl-beta-D-glucopyranoside) [Park 2001]; p-nitrophenyl-beta-D-glucopyranoside + H2O -> p-nitrophenol + beta-D-glucose [Park 2001]; sophorose + H2O -> 2 beta-D-glucose (144% of activity with p-nitrophenyl-beta-D-glucopyranoside) [Park 2001]
Inhibitors (-) in Fusobacterium sp.: 2,3-Butanediol (more than2 mM, 50% inhibition) [Park 2001]; Ba2+ (63% inhibition) [Park 2001]; carbodiimide (more than 2 mM, 50% inhibition) [Park 2001]; D-glucose (6.8 mM, 50% inhibition) [Park 2001]; D-mannose (5.1 mM, 50% inhibition) [Park 2001]; dithiothreitol (more than 2 mM, 50% inhibition) [Park 2001]; Fe2+ (57% inhibition) [Park 2001]; iodoacetic acid (more than 2 mM, 50% inhibition) [Park 2001]; Li+ (40% inhibition) [Park 2001]; N-ethylmaleinimide (more than 2 mM, 50% inhibition) [Park 2001]; p-chloromercuryphenylsulfonic acid (0.0015 mM, 50% inhibition) [Park 2001]; paraoxon (1.7 mM, 50% inhibition) [Park 2001]; saccharic acid 1,4-lacotone (3.7 mM, 50% inhibition) [Park 2001]; tosyl-L-lysine chlormethyl ketone (more than 2 mM, 50% inhibition) [Park 2001]; Tris (6.7 mM, 50% inhibition) [Park 2001]
KM in Fusobacterium sp.: 1.5 mM for p-nitrophenyl-beta-D-glucopyranoside (37°C, pH 6.0) [Park 2001]
Specific activity in Fusobacterium sp.: 1.52 µmol/min/mg [Park 2001]
Subunits in Fusobacterium sp.: tetramer (4 * 80000, SDS-PAGE) [Park 2001]
Molecular weight in Fusobacterium sp.: 80000 Da (4 * 80000, SDS-PAGE) [Park 2001]; 320000 Da (gel filtration) [Park 2001]
pH optimum in Fusobacterium sp.: 6 (at 37°C) [Park 2001]
pH range in Fusobacterium sp.: 4-8.5 (approx. 5% of maximal activity at pH 4.0 and pH 8.5, respectively) [Park 2001]
pI in Fusobacterium sp.: 5.25 (chromatofocusing) [Park 2001]
Purification in Fusobacterium sp.: ammonium sulfate, Butyl-Toyopearl, hydroxyapatite, Q-Sepharose, Sephacryl S-300 [Park 2001]

Protein in [Candida] sake: studied in [Gueguen 2001]
Substrates and products in [Candida] sake: 4-nitrophenyl alpha-D-glucopyranoside + H2O -> 4-nitrophenol + D-glucose (almost no activity) [Gueguen 2001]; arbutin + H2O -> 4-hydroxyphenol + beta-D-glucose (best substrate) [Gueguen 2001]; cellobiose + H2O -> 2 beta-D-glucose (weak activity) [Gueguen 2001]; esculin + H2O -> esculetin + beta-D-glucose [Gueguen 2001]; o-nitrophenyl-beta-D-glucopyranoside + H2O -> o-nitrophenol + beta-D-glucose [Gueguen 2001]; p-nitrophenyl-beta-D-galactopyranoside + H2O -> p-nitrophenol + beta-D-galactose [Gueguen 2001]; p-nitrophenyl-beta-D-glucopyranoside + H2O -> p-nitrophenol + beta-D-glucose [Gueguen 2001]; p-nitrophenyl-beta-D-xylopyranoside + H2O -> p-nitrophenol + beta-D-xylose [Gueguen 2001]; prunasin + H2O -> D-mandelonitrile + beta-D-glucose [Gueguen 2001]; salicin + H2O -> salicyl alcohol + beta-D-glucose [Gueguen 2001]
Inhibitors (-) in [Candida] sake: beta-D-glucose (extremely low inhibition) [Gueguen 2001]; Hg2+ (10 mM, 32% inhibition) [Gueguen 2001]; Iodine (1 mM, 69% inhibition) [Gueguen 2001]; N-bromosuccinimide (1 mM, complete inhibition) [Gueguen 2001]
Ki in [Candida] sake: 200 mM for beta-D-glucose (30°C, pH 6.0) [Gueguen 2001]
KM in [Candida] sake: 6.9 mM for p-nitrophenyl-beta-D-glucopyranoside (30°C, pH 6.0) [Gueguen 2001]; 44.6 mM for cellobiose (30°C, pH 6.0) [Gueguen 2001]
Specific activity in [Candida] sake: 140.3 µmol/min/mg [Gueguen 2001]
Localisation in [Candida] sake: intracellular [Gueguen 2001]
Subunits in [Candida] sake: tetramer (4 * 60000, SDS-PAGE) [Gueguen 2001]
Molecular weight in [Candida] sake: 60000 Da (4 * 60000, SDS-PAGE) [Gueguen 2001]; 220000 Da (gel filtration) [Gueguen 2001]
pH optimum in [Candida] sake: 4.25 [Gueguen 2001]
pH range in [Candida] sake: 2.5-6 (approx. 35% of maximal activity at pH 2.5, approx. 50% of maximal activity at pH 6.0) [Gueguen 2001]
Temperature optimum in [Candida] sake: 52 °C [Gueguen 2001]
Temperature range in [Candida] sake: 10-65 °C (approx. 155 of maximal activity at 10°C, approx. 50% of maximal activity at 60°C) [Gueguen 2001]
pI in [Candida] sake: 4.9 (isoelectric focusing) [Gueguen 2001]
Thermal stability in [Candida] sake: 47 °C (rapid inactivation) [Gueguen 2001]; 55 °C (complete loss of activity after 4 min) [Gueguen 2001]
Purification in [Candida] sake: Sephacryl S-300, Q-Sepharose [Gueguen 2001]

Protein in Rhizobium leguminosarum: studied in [Abe 1982]
Natural substrates and products in Rhizobium leguminosarum: 2-O-beta-D-glucopyranosyl-D-glucopyranose + H2O -> beta-D-glucose + D-glucose (sophorose) [Abe 1982]; 3-O-beta-D-glucopyranosyl-D-glucopyranose + H2O -> beta-D-glucose + D-glucose (laminaribiose) [Abe 1982]; 6-O-beta-D-glucopyranosyl-D-glucose + H2O -> beta-D-glucose + D-glucose (gentiobiose) [Abe 1982]; laminarin + H2O -> beta-D-glucose + ? (low activity) [Abe 1982]
Substrates and products in Rhizobium leguminosarum: (2-hydroxymethylphenyl)-beta-D-glucopyranoside + H2O -> 2-hydroxymethylphenol + beta-D-glucose (salicin) [Abe 1982]; (4-hydroxyphenyl)-beta-D-glucopyranoside + H2O -> 4-hydroxyphenol + beta-D-glucopyranose (low activity) [Abe 1982]; (4-hydroxyphenyl)-beta-D-glucopyranoside + H2O -> 4-hydroxyphenol + beta-D-glucopyranose (arbutin) [Abe 1982]; (R)-alpha-[(6-O-beta-D-glucopyranosyl-beta-D-glucopyranosyl)oxy]benzeneacetonitrile + H2O -> HCN + ? (amygdalin) [Abe 1982]; 4-nitrophenyl beta-D-glucopyranoside + H2O -> 4-nitrophenol + D-glucopyranose [Abe 1982]; beta-1,2-glucan + H2O -> beta-D-glucose + ? (low activity) [Abe 1982]; CM-cellulose + H2O -> beta-D-glucose + ? (low activity) [Abe 1982]; esculin + H2O -> beta-D-glucose + 6,7-dihydroxycoumarin [Abe 1982]; luteose + H2O -> beta-D-glucose + ? (low activity) [Abe 1982]; methyl-beta-D-glucoside + H2O -> beta-D-glucose + methanol (low activity) [Abe 1982]
Inhibitors (-) in Rhizobium leguminosarum: Co2+ (50% inhibition at 8.5 mM) [Abe 1982]; Cu2+ (98% inhibition at 1 mM) [Abe 1982]; Fe2+ (complete inhibition at 1 mM) [Abe 1982]; Hg2+ (95% inhibition at 1 mM) [Abe 1982]; p-chloromercuribenzoic acid (complete inhibition at 0.085 mM) [Abe 1982]; Zn2+ (84% inhibition at 1 mM) [Abe 1982]
KM in Rhizobium leguminosarum: 0.003 mM for 4-nitrophenyl-beta-D-glucopyranoside [Abe 1982]
Localisation in Rhizobium leguminosarum: periplasmic space [Abe 1982]
Source tissue in Rhizobium leguminosarum: cell culture [Abe 1982]
Molecular weight in Rhizobium leguminosarum: 74000 Da (gel filtration) [Abe 1982]
pH optimum in Rhizobium leguminosarum: 6.4 [Abe 1982]
pH range in Rhizobium leguminosarum: 5-7.6 (retains more than 80% of its activity) [Abe 1982]
Temperature optimum in Rhizobium leguminosarum: 53 °C [Abe 1982]
Thermal stability in Rhizobium leguminosarum: 50 °C (stable up to) [Abe 1982]
Purification in Rhizobium leguminosarum: near homogeneity, chromatography techniques [Abe 1982]

Protein in Rhynchosciara americana: studied in [Ferreira 1983]
Natural substrates and products in Rhynchosciara americana: 4-O-beta-D-glucopyranosyl-D-glucose + H2O -> beta-D-glucose + D-glucose (cellobiose) [Ferreira 1983]
Substrates and products in Rhynchosciara americana: (2-hydroxymethylphenyl)-beta-D-glucopyranoside + H2O -> 2-hydroxymethylphenol + beta-D-glucose (low activity) [Ferreira 1983]; (2-hydroxymethylphenyl)-beta-D-glucopyranoside + H2O -> 2-hydroxymethylphenol + beta-D-glucose (salicin) [Ferreira 1983]; 2-nitrophenyl beta-D-glucopyranoside + H2O -> 2-nitrophenol + D-glucopyranose (retention of configuration) [Ferreira 1983]; 4-nitrophenyl beta-D-fucoside + H2O -> 4-nitrophenol + beta-D-fucose [Ferreira 1983]; 4-nitrophenyl beta-D-galactoside + H2O -> 4-nitrophenol + beta-D-galactose [Ferreira 1983]; 4-nitrophenyl beta-D-glucopyranoside + H2O -> 4-nitrophenol + D-glucopyranose [Ferreira 1983]; cellobiose + H2O -> 2 beta-D-glucose [Ferreira 1983]; phenyl-beta-D-glucoside + H2O -> phenol + beta-D-glucose (low activity) [Ferreira 1983]
Inhibitors (-) in Rhynchosciara americana: 4-nitrophenyl-alpha-D-glucoside (48.6% inhibition at 15 mM) [Ferreira 1983]; D-glucono-1,5-lactone (competitive inhibition, Ki: 0.0005 mM) [Ferreira 1983]; gamma-galactonolactone (competitive inhibition, Ki: 0.3 mM) [Ferreira 1983]; maltose (44.8% inhibition at 15 mM) [Ferreira 1983]; melibiose (20.2% inhibition at 15 mM) [Ferreira 1983]; sucrose (51% inhibition at 15 mM) [Ferreira 1983]; Tris (competitive inhibition, Ki: 19 mM) [Ferreira 1983]
KM in Rhynchosciara americana: 0.5 mM for 4-nitrophenyl-beta-D-fucoside [Ferreira 1983]; 0.53 mM for 4-nitrophenyl-beta-D-glucopyranoside [Ferreira 1983]; 0.61 mM for cellobiose [Ferreira 1983]; 0.8 mM for Salicin [Ferreira 1983]; 0.9 mM for 2-Nitrophenyl-beta-D-glucopyranoside [Ferreira 1983]; 3.5 mM for phenyl-beta-D-glucoside [Ferreira 1983]; 5.3 mM for 4-nitrophenyl-beta-D-galactoside [Ferreira 1983]
Localisation in Rhynchosciara americana: plasma membrane (detergent-solubilized and papain-released forms) [Ferreira 1983]
Source tissue in Rhynchosciara americana: midgut (from larvae) [Ferreira 1983]
Molecular weight in Rhynchosciara americana: 106000 Da (detergent-solubilized form, density-gradient centrifugation) [Ferreira 1983]
pH optimum in Rhynchosciara americana: 6.2 [Ferreira 1983]
Thermal stability in Rhynchosciara americana: 40 °C (completely stable up to for 2 h) [Ferreira 1983]
Purification in Rhynchosciara americana: near homogeneity, density gradient centrifugation [Ferreira 1983]

Protein in Chilo suppressalis: studied in [Zibaee 2009]
Substrates and products in Chilo suppressalis: 4-nitrophenyl beta-D-glucopyranoside + H2O -> 4-nitrophenol + D-glucopyranose [Zibaee 2009]; p-nitrophenyl-beta-D-glucopyranoside + H2O -> p-nitrophenol + beta-D-glucose (assay at pH 5.0, 37°C, reaction stopped by adding sodium carbonate) [Zibaee 2009]
Metals and ions in Chilo suppressalis: Ca2+ (233.33% relative activity of the enzyme from midgut at 40 mM Ca2+, 193.31% relative activity of the enzyme from salivary gland at 40 mM Ca2+) [Zibaee 2009]; Mg2+ (200% relative activity of the enzyme from midgut at 40 mM Mg2+, 169.49% relative activity of the enzyme from salivary gland at 40 mM Mg2+) [Zibaee 2009]; Na+ (198.57% relative activity of the enzyme from midgut at 40 mM Na+, 163.63% relative activity of the enzyme from salivary gland at 40 mM Na+) [Zibaee 2009]
Activators (+) in Chilo suppressalis: CaCl2 (40 mmol/l, 233.33% relative enzyme activity in midgut, 193.31% relative enzyme activity in salivary glands) [Zibaee 2009]; MgCl2 (40 mmol/l, 200% relative enzyme activity in midgut, 169.49% relative enzyme activity in salivary glands) [Zibaee 2009]; NaCl (40 mmol/l, 198.57% relative enzyme activity in midgut, 163.63% relative enzyme activity in salivary glands) [Zibaee 2009]
Inhibitors (-) in Chilo suppressalis: EDTA (46.49% residual activity of the enzyme from midgut at 4 mM EDTA, 29.8% residual activity of the enzyme from salivary gland at 4 mM EDTA; 4 mmol/l, 46.49% relative enzyme activity in midgut, 29.8% relative enzyme activity in salivary glands) [Zibaee 2009]; K+ (58.03% residual activity of the enzyme from midgut at 40 mM K+, 45.95% residual activity of the enzyme from salivary gland at 40 mM K+) [Zibaee 2009]; KCl (40 mmol/l, 58.03% relative enzyme activity in midgut, 45.95% relative enzyme activity in salivary glands) [Zibaee 2009]; SDS (61.32% residual activity of the enzyme from midgut at 8 mM SDS, 43.75% residual activity of the enzyme from salivary gland at 8 mM SDS; 8 mmol/l, 61.32% relative enzyme activity in midgut, 43.75% relative enzyme activity in salivary glands) [Zibaee 2009]; Urea (53.8% residual activity of the enzyme from midgut at 4 M urea, 20.05% residual activity of the enzyme from salivary gland at 6 M urea; 6000 mmol/l, 56.41% relative enzyme activity in midgut, 20.05% relative enzyme activity in salivary glands) [Zibaee 2009]
KM in Chilo suppressalis: 0.39 mM for 4-nitrophenyl-beta-D-glucopyranoside (enzyme from salivary gland, in 100 mM universal buffer (pH 5.0) at 37°C) [Zibaee 2009]; 0.61 mM for 4-nitrophenyl-beta-D-glucopyranoside (enzyme from midgut, in 100 mM universal buffer (pH 5.0) at 37°C) [Zibaee 2009]; 0.61 mM for p-nitrophenyl-beta-D-glucopyranoside (midgut) [Zibaee 2009]; 3.39 mM for p-nitrophenyl-beta-D-glucopyranoside (salivary glands) [Zibaee 2009]
Specific activity in Chilo suppressalis: 0.000003 µmol/min/mg (in salivary gland) [Zibaee 2009]; 0.000005 µmol/min/mg (in midgut) [Zibaee 2009]
Source tissue in Chilo suppressalis: larva [Zibaee 2009]; midgut [Zibaee 2009]; salivary gland [Zibaee 2009]
pH optimum in Chilo suppressalis: 8 [Zibaee 2009]; 9 [Zibaee 2009]
pH range in Chilo suppressalis: 3-8 (increase of enzyme activity with pH increase, above 8 decrease of enzyme activity with increasing pH) [Zibaee 2009]
Temperature optimum in Chilo suppressalis: 45 °C [Zibaee 2009]
pH stability in Chilo suppressalis: 3-8 (increase of enzyme activity with pH increase, above 8 decrease of enzyme activity with increasing pH) [Zibaee 2009]
Thermal stability in Chilo suppressalis: 20-45 °C (activity increases steadily from 20-45°C) [Zibaee 2009]
Names used in Chilo suppressalis: beta-glucosidase [Zibaee 2009]

Protein in Alternaria alternata: studied in [Martinez 1988]
Natural substrates and products in Alternaria alternata: 4-O-beta-D-glucopyranosyl-D-glucose + H2O -> beta-D-glucose + D-glucose (cellobiose) [Martinez 1988]; laminarin + H2O -> beta-D-glucose + ? (involvement in autolysis) [Martinez 1988]
Substrates and products in Alternaria alternata: (2-hydroxymethylphenyl)-beta-D-glucopyranoside + H2O -> 2-hydroxymethylphenol + beta-D-glucose (salicin) [Martinez 1988]; 4-nitrophenyl beta-D-galactoside + H2O -> 4-nitrophenol + beta-D-galactose [Martinez 1988]; 4-nitrophenyl beta-D-glucopyranoside + H2O -> 4-nitrophenol + D-glucopyranose [Martinez 1988]; 4-nitrophenyl-alpha-D-glucoside -> 4-nitrophenol + alpha-D-glucose [Martinez 1988]; cellobiose + H2O -> 2 beta-D-glucose [Martinez 1988]
Inhibitors (-) in Alternaria alternata: D-glucono-1,5-lactone (45% inhibition at 10 mM) [Martinez 1988]; Hg2+ (strong inhibition at 5 mM) [Martinez 1988]
KM in Alternaria alternata: 1 mM for cellobiose [Martinez 1988]; 1.1 mM for 4-nitrophenyl-beta-D-glucopyranoside [Martinez 1988]; 5 mM for Salicin [Martinez 1988]; 16.6 mM for 4-nitrophenyl-beta-D-galactoside [Martinez 1988]; 20 mM for 4-nitrophenyl-alpha-D-glucoside [Martinez 1988]; 50 mM for Laminarin [Martinez 1988]
Specific activity in Alternaria alternata: 14.3 µmol/min/mg [Martinez 1988]
Localisation in Alternaria alternata: extracellular [Martinez 1988]
Source tissue in Alternaria alternata: cell culture [Martinez 1988]
Post-translational modification in Alternaria alternata: glycoprotein (carbohydrate content: 11% galactose, 4% mannose, 1% glucose) [Martinez 1988]
Subunits in Alternaria alternata: dimer (1 * 80000 + 1 * 60000, SDS-PAGE) [Martinez 1988]
Molecular weight in Alternaria alternata: 60000 Da (1 * 80000 + 1 * 60000, SDS-PAGE) [Martinez 1988]; 80000 Da (1 * 80000 + 1 * 60000, SDS-PAGE) [Martinez 1988]; 160000 Da (gel filtration) [Martinez 1988]
pH optimum in Alternaria alternata: 5 [Martinez 1988]
Temperature optimum in Alternaria alternata: 50 °C [Martinez 1988]
pH stability in Alternaria alternata: 3-8 (stable within) [Martinez 1988]
Thermal stability in Alternaria alternata: 60 °C (stable for 1 h) [Martinez 1988]
Purification in Alternaria alternata: to homogeneity, chromatography steps [Martinez 1988]

Protein in Plumeria obtusa: studied in [Boonclarm 2006]
Natural substrates and products in Plumeria obtusa: plumieride coumarate beta-D-glucoside + H2O -> 13-O-coumarylplumieride + beta-D-glucose (an iridoid beta-glucoside from Plumeria obtusa, i.e. white frangipani, flower, the Plumeria obtusa beta-glucosidase shows high specificity for its natural substrate, plumieride coumarate glucoside) [Boonclarm 2006]
Substrates and products in Plumeria obtusa: 4-nitrophenyl beta-D-fucoside + H2O -> 4-nitrophenol + beta-D-fucose [Boonclarm 2006]; 4-nitrophenyl beta-D-glucopyranoside + H2O -> 4-nitrophenol + beta-D-glucose [Boonclarm 2006]; substrate specificity, overview, poor hydrolysis of dalcochinin-8'-O-beta-glucoside, 4-methylumbelliferyl-beta-glucoside, and esculin, and no hydrolysis of alkyl-beta-glucosides, glucobioses, cyanogenic-beta-glucosides, steroid beta-glucosides, nor other iridoid beta-glucosides, including gonocaryoside A, or its derivative kingiside [Boonclarm 2006]; plumieride coumarate beta-D-glucoside + H2O -> 13-O-coumarylplumieride + beta-D-glucose (an iridoid beta-glucoside from Plumeria obtusa, i.e. white frangipani, flower, substrate and product identification and structure determination by NMR, overview) [Boonclarm 2006]
Activators (+) in Plumeria obtusa: 4-chloromercuribenzoate (9% activation at 1 mM) [Boonclarm 2006]; Ca2+ (15% activation at 1 mM) [Boonclarm 2006]; EDTA (10% activation at 1 mM) [Boonclarm 2006]
Inhibitors (-) in Plumeria obtusa: Cu2+ (21% inhibition at 1 mM) [Boonclarm 2006]; D-glucono-1,5-lactone (44% inhibition at 1 mM, 91% at 10 mM) [Boonclarm 2006]; Fe3+ (slight inhibition of 8% at 1 mM) [Boonclarm 2006]; Hg2+ (14% inhibition at 1 mM) [Boonclarm 2006]
KM in Plumeria obtusa: 1.02 mM for plumieride coumarate beta-D-glucoside (pH 5.5, 37°C) [Boonclarm 2006]; 5.04 mM for 4-nitrophenyl-beta-D-glucopyranoside (pH 5.5, 37°C) [Boonclarm 2006]
kcat in Plumeria obtusa: 13.9 s-1 for plumieride coumarate beta-D-glucoside (pH 5.5, 37°C) [Boonclarm 2006]; 30.7 s-1 for 4-nitrophenyl-beta-D-glucopyranoside (pH 5.5, 37°C) [Boonclarm 2006]
Specific activity in Plumeria obtusa: 7.38 µmol/min/mg (purified enzyme) [Boonclarm 2006]
Source tissue in Plumeria obtusa: flower [Boonclarm 2006]
Post-translational modification in Plumeria obtusa: glycoprotein [Boonclarm 2006]
Subunits in Plumeria obtusa: monomer (1 * 60600, SDS-PAGE) [Boonclarm 2006]
Molecular weight in Plumeria obtusa: 54000 Da (gel filtration) [Boonclarm 2006]; 60600 Da (1 * 60600, SDS-PAGE) [Boonclarm 2006]
pH optimum in Plumeria obtusa: 5.5 [Boonclarm 2006]
pH range in Plumeria obtusa: 3-7.5 (75% of maximal activity within the range of pH 4.5-6.5) [Boonclarm 2006]
Temperature optimum in Plumeria obtusa: 37 °C (assay at) [Boonclarm 2006]
pI in Plumeria obtusa: 4.9 (isoelectric focusing) [Boonclarm 2006]
Purification in Plumeria obtusa: native enzyme 217fold from flower to homogeneity by anion exchange and hydrophobic interaction chromatography, gel filtration, concanavalin A affinity chromatography and again anion exchange chromatography [Boonclarm 2006]
Names used in Plumeria obtusa: iridoid beta-glucoside [Boonclarm 2006]

Protein in Lissachatina fulica: China white jade snail [Hu 2007]
Natural substrates and products in Lissachatina fulica: ginsenoside Rb1 + 3 H2O -> (3beta,5xi,6alpha,12beta,13xi)-3,6,12-trihydroxydammar-24-en-20-yl beta-D-glucopyranoside + 3 beta-D-glucose [Hu 2007]; ginsenoside Rb2 + 2 H2O -> (3beta,5xi,6alpha,12beta,13xi)-3,6,12-trihydroxydammar-24-en-20-yl 6-O-alpha-L-arabinopyranosyl-beta-D-glucopyranoside + 2 beta-D-glucose [Hu 2007]; ginsenoside Rb3 + H2O -> 20-O-beta -D-xylopyranosyl-1,6-beta-D-glucopyranosyl-20(S)-protopanaxadiol + beta-D-glucose [Hu 2007]; ginsenoside Rc + H2O -> (3beta,5xi,6alpha,12beta,13xi)-3,6,12-trihydroxydammar-24-en-20-yl 6-O-beta-D-xylopyranosyl-beta-D-glucopyranoside + beta-D-glucose [Hu 2007]
Substrates and products in Lissachatina fulica: 2-nitrophenyl beta-D-glucopyranoside + H2O -> 2-nitrophenol + beta-D-glucose (best substrate) [Hu 2007]; 4-methylumbelliferyl-beta-D-glucopyranoside + H2O -> 4-methylumbelliferol + beta-D-glucose (high activity) [Hu 2007]; 4-nitrophenyl beta-D-glucopyranoside + H2O -> 4-nitrophenol + beta-D-glucose (high activity) [Hu 2007]; cellobiose + H2O -> 2 beta-D-glucose [Hu 2007]; gentiobiose + H2O -> 2 beta-D-glucose [Hu 2007]; ginsenoside Rb1 + 3 H2O -> (3beta,5xi,6alpha,12beta,13xi)-3,6,12-trihydroxydammar-24-en-20-yl beta-D-glucopyranoside + 3 beta-D-glucose (product: i.e. compound K) [Hu 2007]; ginsenoside Rb2 + 2 H2O -> (3beta,5xi,6alpha,12beta,13xi)-3,6,12-trihydroxydammar-24-en-20-yl 6-O-alpha-L-arabinopyranosyl-beta-D-glucopyranoside + 2 beta-D-glucose (product: i.e. compound Y) [Hu 2007]; ginsenoside Rb3 + H2O -> 20-O-beta -D-xylopyranosyl-1,6-beta-D-glucopyranosyl-20(S)-protopanaxadiol + beta-D-glucose (product: i.e. compound Mx) [Hu 2007]; ginsenoside Rc + H2O -> (3beta,5xi,6alpha,12beta,13xi)-3,6,12-trihydroxydammar-24-en-20-yl 6-O-beta-D-xylopyranosyl-beta-D-glucopyranoside + beta-D-glucose (product: i.e. compound Mc) [Hu 2007]; substrate specificity with various 4-nitrophenol glycosides, overview, poor activity with lactose, sucrose, trehalose, and ginsenoside Rd, the enzyme can cleave both beta-1,2-glucosidic linkage at 3-C and beta-1,6-glucosidic linkage at 20-C of ginsenosides and can hydrolyze ginsenosides Rb1, Rb2, Rb3 and Rc into their active metabolites, compound K, compound Y, Mx, and Mc, respectively [Hu 2007]; sophorose + H2O -> 2 beta-D-glucose [Hu 2007]
KM in Lissachatina fulica: 0.224 mM for 4-nitrophenyl-beta-D-glucopyranoside (pH 5.0, 50°C) [Hu 2007]
Specific activity in Lissachatina fulica: 162.8 µmol/min/mg (purified enzyme) [Hu 2007]
Source tissue in Lissachatina fulica: viscus [Hu 2007]
Post-translational modification in Lissachatina fulica: glycoprotein [Hu 2007]
Subunits in Lissachatina fulica: dimer (2 * 110000, SDS-PAGE) [Hu 2007]
Molecular weight in Lissachatina fulica: 110000 Da (2 * 110000, SDS-PAGE) [Hu 2007]; 220000 Da (gel filtration) [Hu 2007]
pH optimum in Lissachatina fulica: 5 [Hu 2007]
Temperature optimum in Lissachatina fulica: 50 °C [Hu 2007]
pH stability in Lissachatina fulica: 4-10 (30°C, stable for 24 h) [Hu 2007]
Thermal stability in Lissachatina fulica: 50 °C (stable for 8 h) [Hu 2007]
Purification in Lissachatina fulica: native enzyme 626fold from acetone powder of viscera by two steps of anion exchange chromatography, hydrophobic interaction chromatography, and two steps of gel filtration [Hu 2007]
Names used in Lissachatina fulica: ginsenoside-hydrolyzing beta-D-glucosidase [Hu 2007]

Protein in Weissella cibaria: I6TNE2 [Lee 2012]
Substrates and products in Weissella cibaria: 4-nitrophenyl beta-D-glucopyranoside + H2O -> 4-nitrophenol + D-glucopyranose [Lee 2012]; carboxymethyl cellulose + H2O -> ? [Lee 2012]; cellobiose + H2O -> ? [Lee 2012]
Metals and ions in Weissella cibaria: Ca2+ (5 mM Ca2+ slightly increases the activity to 108.2%) [Lee 2012]; not influenced by Co2+, K+, and Mg2+ [Lee 2012]
Inhibitors (-) in Weissella cibaria: Cu2+ (5 mM Cu2+ reduces the activity to 46.1%) [Lee 2012]; E-64 (1 mM E-64 reduces the activity to 78.3%) [Lee 2012]; Fe3+ (5 mM Fe3+ reduces the activity to 55.8%) [Lee 2012]; Mn2+ (5 mM Mn2+ reduces the activity to 86.9%) [Lee 2012]; not inhibited by EDTA and phenylmethylsulfonyl fluoride [Lee 2012]; pepstatin (1 mM pepstatin reduces the activity to 45.2%) [Lee 2012]; SDS (1 mM SDS reduces the activity to 16.9%) [Lee 2012]; Zn2+ (5 mM Cu2+ reduces the activity to 56.7%) [Lee 2012]
KM in Weissella cibaria: 4.04 mM for 4-nitrophenyl beta-D-glucopyranoside (at pH 5.5 and 45°C) [Lee 2012]
kcat in Weissella cibaria: 30.63 s-1 for 4-nitrophenyl beta-D-glucopyranoside (at pH 5.5 and 45°C) [Lee 2012]
Subunits in Weissella cibaria: x * 50000, SDS-PAGE [Lee 2012]; x * 49951, calculated from amino acid sequence [Lee 2012]
Molecular weight in Weissella cibaria: 49951 Da (x * 49951, calculated from amino acid sequence) [Lee 2012]; 50000 Da (x * 50000, SDS-PAGE) [Lee 2012]
pH optimum in Weissella cibaria: 5.5 [Lee 2012]
pH range in Weissella cibaria: 5-7.5 (more than 50% activity between pH 5.0 and 7.5) [Lee 2012]
Temperature optimum in Weissella cibaria: 45 °C [Lee 2012]
Temperature range in Weissella cibaria: 30-55 °C (more than 50% activity between 30 and 52°C. Activity decreases rapidly at temperature above 55°C) [Lee 2012]
pI in Weissella cibaria: 5.1 (calculated from amino acid sequence) [Lee 2012]
Thermal stability in Weissella cibaria: 40-50 °C (enzyme activity decreases rapidly during the first 10 min and then gradually decreases to about 30% until 60 min when incubated at 40-50°C) [Lee 2012]
Cloning in Weissella cibaria: expressed in Escherichia coli BL21(DE3) cells [Lee 2012]
Purification in Weissella cibaria: Ni+2-nitrilotriacetic acid column chromatography [Lee 2012]
Names used in Weissella cibaria: beta-D-glucoside glucohydrolase [Lee 2012]

Protein in Thermococcus kodakarensis: Q9YGB8 [Hwa 2015]
Substrates and products in Thermococcus kodakarensis: 4-nitrophenyl beta-D-fucopyranoside + H2O -> 4-nitrophenol + beta-D-fucopyranose [Hwa 2015]; 4-nitrophenyl beta-D-glucopyranoside + H2O -> 4-nitrophenol + beta-D-glucopyranose [Hwa 2015]; 4-nitrophenyl beta-D-mannopyranoside + H2O -> 4-nitrophenol + beta-D-mannopyranose [Hwa 2015]
KM in Thermococcus kodakarensis: 0.4 mM for 4-nitrophenyl beta-D-mannopyranoside (80°C, pH is not specified in the publication, mutant enzyme D206N) [Hwa 2015]; 0.94 mM for 4-nitrophenyl beta-D-fucopyranoside (80°C, pH is not specified in the publication, wild-type) [Hwa 2015]; 1.08 mM for 4-nitrophenyl beta-D-mannopyranoside (80°C, pH is not specified in the publication, wild-type) [Hwa 2015]; 1.29 mM for 4-nitrophenyl beta-D-fucopyranoside (80°C, pH is not specified in the publication, mutant enzyme D206N) [Hwa 2015]; 4.6 mM for 4-nitrophenyl beta-D-glucopyranoside (80°C, pH is not specified in the publication, wild-type) [Hwa 2015]; 9.23 mM for 4-nitrophenyl beta-D-glucopyranoside (80°C, pH is not specified in the publication, mutant enzyme D206N) [Hwa 2015]
kcat in Thermococcus kodakarensis: 20.69 s-1 for 4-nitrophenyl beta-D-mannopyranoside (80°C, pH is not specified in the publication, mutant enzyme D206N) [Hwa 2015]; 50.99 s-1 for 4-nitrophenyl beta-D-mannopyranoside (80°C, pH is not specified in the publication, wild-type) [Hwa 2015]; 227.64 s-1 for 4-nitrophenyl beta-D-glucopyranoside (80°C, pH is not specified in the publication, wild-type) [Hwa 2015]; 322.25 s-1 for 4-nitrophenyl beta-D-fucopyranoside (80°C, pH is not specified in the publication, wild-type) [Hwa 2015]; 323.41 s-1 for 4-nitrophenyl beta-D-fucopyranoside (80°C, pH is not specified in the publication, mutant enzyme D206N) [Hwa 2015]; 349.62 s-1 for 4-nitrophenyl beta-D-glucopyranoside (80°C, pH is not specified in the publication, mutant enzyme D206N) [Hwa 2015]
kcat/KM in Thermococcus kodakarensis: 36.9 mM-1 s-1 for 4-nitrophenyl beta-D-glucopyranoside (80°C, pH is not specified in the publication, mutant enzyme D206N) [Hwa 2015]; 47.21 mM-1 s-1 for 4-nitrophenyl beta-D-mannopyranoside (80°C, pH is not specified in the publication, wild-type) [Hwa 2015]; 49.48 mM-1 s-1 for 4-nitrophenyl beta-D-glucopyranoside (80°C, pH is not specified in the publication, wild-type) [Hwa 2015]; 51.72 mM-1 s-1 for 4-nitrophenyl beta-D-mannopyranoside (80°C, pH is not specified in the publication, mutant enzyme D206N) [Hwa 2015]; 250.7 mM-1 s-1 for 4-nitrophenyl beta-D-fucopyranoside (80°C, pH is not specified in the publication, mutant enzyme D206N) [Hwa 2015]; 342.81 mM-1 s-1 for 4-nitrophenyl beta-D-fucopyranoside (80°C, pH is not specified in the publication, wild-type) [Hwa 2015]
Variants in Thermococcus kodakarensis: D206N (catalytically active mutant enzyme, similar temperature optimum like wild-type enzyme. The high-catalytic turn-over rate by D206N for beta-glucosidase activity makes it a useful enzyme in cellulose degradation at high temperatures) [Hwa 2015]; D206Q (mutant enzyme shows less than 10% hydrolytic activity than the wild-type toward 4-nitrophenyl glycosides) [Hwa 2015]; E207S (no hydrolytic activity) [Hwa 2015]; E399S (no hydrolytic activity) [Hwa 2015]; Q77R (mutant enzyme shows less than 10% hydrolytic activity than the wild-type toward 4-nitrophenyl glycosides) [Hwa 2015]
Cloning in Thermococcus kodakarensis: wild type and mutant enzymes Q77R, D206N, D206Q, E207S and E399S are expressed in Escherichia coli [Hwa 2015]
Application in Thermococcus kodakarensis: degradation (the high-catalytic turn-over rate by mutant enzyme D206N for beta-glucosidase activity makes it a useful enzyme in cellulose degradation at high temperatures) [Hwa 2015]

References:
[Abe 1982] Abe, M.; Higashi, S. beta-Glucosidase and beta-galactosidase from the periplasmic space of Rhizobium trifolii cells (1982), J. Gen. Appl. Microbiol., 28, 551-562.
[Martinez 1988] Martinez, M.J.; Vazquez, C.; Guillen, F.; Reyes, F. beta-Glucosidase from the cellulolytic system of Alternaria alternata autolyzed cultures (1988), FEMS Microbiol. Lett., 55, 263-268.
[Ferreira 1983] Ferreira, C.; Terra, W.R. Physical and kinetic properties of a plasma-membrane-bound beta-D-glucosidase (cellobiase) from midgut cells of an insect (Rhynchosciara americana larva) (1983), Biochem. J., 213, 43-51.
[Gueguen 2001] Gueguen, Y.; Chemardin, P.; Arnaud, A. Purification and characterization of an intracellular beta-glucosidase from a Candida sake strain isolated from fruit juices (2001), Appl. Biochem. Biotechnol., 95, 151-162.
[Park 2001] Park, S.Y.; Bae, E.A.; Sung, J.H.; Lee, S.K.; Kim, D.H. Purification and characterization of ginsenoside Rb1-metabolizing beta-glucosidase from Fusobacterium K-60, a human intestinal anaerobic bacterium (2001), Biosci. Biotechnol. Biochem., 65, 1163-1169.
[Boonclarm 2006] Boonclarm, D.; Sornwatana, T.; Arthan, D.; Kongsaeree, P.; Svasti, J. beta-Glucosidase catalyzing specific hydrolysis of an iridoid beta-glucoside from Plumeria obtusa (2006), Acta Biochim. Biophys. Sin., 38, 563-570.
[Hu 2007] Hu, Y.; Luan, H.; Hao, D.; Xiao, H.; Yang, S.; Yang, L. Purification and characterization of a novel ginsenoside-hydrolyzing beta-D-glucosidase from the China white jade snail (Achatina fulica) (2007), Enzyme Microb. Technol., 40, 1358-1366.
[Zibaee 2009] Zibaee, A.; Bandani, A.R.; Ramzi, S. Enzymatic properties of alpha- and beta-glucosidases extracted from midgut and salivary glands of rice striped stem borer, Chilo suppressalis Walker (Lepidoptera: Pyralidae) (2009), C. R. Biol., 332, 633-641.
[Lee 2012] Lee, K.W.; Han, N.S.; Kim, J.H. Purification and characterization of beta-glucosidase from Weissella cibaria 37 (2012), J. Microbiol. Biotechnol., 22, 1705-1713.
[Toyama 2018] Toyama, D.; de Morais, M.; Ramos, F.; Zanphorlin, L.; Tonoli, C.; Balula, A.; de Miranda, F.; Almeida, V.; Marana, S.; Ruller, R.; Murakami, M.; Henrique-Silva, F. A novel beta-glucosidase isolated from the microbial metagenome of Lake Poraque (Amazon, Brazil) (2018), Biochim. Biophys. Acta, 1866, 569-579 .
[Mai 2016] Mai, Z.; Su, H.; Zhang, S. Characterization of a metagenome-derived beta-glucosidase and its application in conversion of polydatin to resveratrol (2016), Catalysts, 6, 35 .
[Hwa 2015] Hwa, K.Y.; Subramani, B.; Shen, S.T.; Lee, Y.M. Exchange of active site residues alters substrate specificity in extremely thermostable beta-glycosidase from Thermococcus kodakarensis KOD1 (2015), Enzyme Microb. Technol., 77, 14-20 .